Organism: Pseudomonas aeruginosa PAO1
Source: PAMDB

Proteins
Isocitrate dehydrogenase [NADP] (icd, PA2623); isocitrate dehydrogenase (idh, PA2624); Isocitrate lyase (aceA, PA2634); Malate synthase G (glcB, PA0482); Dihydrolipoyllysine-residue succinyltransferase component of 2-oxoglutarate dehydrogenase complex (sucB, PA1586); Succinyl-CoA ligase [ADP-forming] subunit alpha (sucD, PA1589); Succinate dehydrogenase flavoprotein subunit (sdhA, PA1583); Succinate dehydrogenase hydrophobic membrane anchor subunit (sdhD, PA1582); 2-methylcitrate synthase (prpC, PA0795); 2-oxoglutarate dehydrogenase E1 component (sucA, PA1585); Aconitate hydratase 2 (acnB, PA1787); Malate:quinone oxidoreductase (mqo, PA3452); Succinate dehydrogenase iron-sulfur subunit (sdhB, PA1584); Citrate synthase (gltA, PA1580); Aconitate hydratase 1 (acnA, PA1562); Succinate dehydrogenase cytochrome b556 subunit (sdhC, PA1581); malate:quinone oxidoreductase malate dehydrogenase (mqoB, PA4640); dihydrolipoamide dehydrogenase 3 LPD-3 (lpd3, PA4829); Succinyl-CoA ligase [ADP-forming] subunit beta (sucC, PA1588); fumarate hydratase fumarase (fumC1, PA4470); Fumarate hydratase class II (fumC, PA0854); probable aconitate hydratase probable aconitase (PA0794); probable L-malate dehydrogenase; NADPH-dependent delta1-piperideine-2-carboxylate/delta1-pyrroline-2-carboxylate reductase (dpkA, PA1252); probable fumarase probable fumarate hydratase (PA4333)

Metabolites
Hydrogen ion; ATP; ADP; Water; NADH; NADPH; NAD+; NADP+; phosphate; coenzyme A; Carbon dioxide; acetyl-CoA; glyoxylate; oxaloacetate; fumarate; (S)-malate; succinate; succinyl-CoA; cis-aconitate; alpha-Ketoglutarate; citrate; D-threo-isocitrate; ubiquinol(50); ubiquinone(50)

Pathway: superpathway of glyoxylate bypass and TCA (TCA-GLYOX-BYPASS)